Organism: Homo sapiens
Source: UniProt family, family

Members (6):
1. AGMO, CH25H, FA2H, FAXDC2, MSMO1, SC5D

Category: Sterol desaturase